Pathway figure: AhR signaling inhibits crosstalk with ERA in breast cancer cells and AhR agonists and antagonists are tumor-specific anticancer agents (24, 25)
Paper: The Aryl Hydrocarbon Receptor (AhR) as a Drug Target for Cancer Chemotherapy. Stephen Safe, et al. Curr Opin Toxicol. 2017 Feb;2:24-29. PMC5407490, F1
Automatic matches of the figure's words to Homo sapiens gene names (unchecked): AR, AHR, ARNT
Automatic matches of the figure's words to Mus musculus gene names (unchecked): Ar, Dre, Ahr, Arnt

Caption: AhR signaling inhibits crosstalk with ERα in breast cancer cells and AhR agonists and antagonists are tumor-specific anticancer agents (24, 25). In pancreatic cancer, there is evident for a non-genomic pathway for inhibition of migration (34).
